3,4-didehydroisozeaxanthin (cpd31795) in ModelSEED biochemistry

formula C40H54O2, charge 0, mass 566.865; SMILES CC1=C(/C=C/C(C)=C/C=C/C(C)=C/C=C/C=C(C)/C=C/C=C(C)/C=C/C2=C(C)C(O)CCC2(C)C)C(C)(C)CCC1=O; InChIKey RONAGRFBGGXGHB-DKLMTRRASA-N

Synonyms: 4,4'-dihydro-3,4,-didehydro-beta,beta-carotene

MetaCyc CPD-17651; ChEBI 140610

Formed in:
- Acceptor + 4,4'-dihydro-beta,beta-carotene <=> Donor-H2 + 3,4-didehydroisozeaxanthin (rxn41036, EC 1.3.99.-)
- O2 + 2 H+ + Echinenone + Donor-H2 <=> H2O + Sulfur-Acceptors + 3,4-didehydroisozeaxanthin (rxn49749)
Consumed in:
- Acceptor + 3,4-didehydroisozeaxanthin <=> 3,4,3',4'-tetradehydroisozeaxanthin + Donor-H2 (rxn47378)
- O2 + 2 H+ + Donor-H2 + 3,4-didehydroisozeaxanthin <=> H2O + Sulfur-Acceptors + 4',4'-dihydroxyechinenone (rxn52049)